Vitamin D (calciferol) metabolism

Organism: Homo sapiens
Source: Reactome R-HSA-196791; GO: vitamin D metabolic process (GO:0042359)

Parent pathway: Metabolism of steroids

Vitamin D3 (VD3, cholecalciferol) is a steroid hormone that principally plays roles in regulating intestinal calcium absorption and in bone metabolism. It is obtained from the diet and produced in the skin by photolysis of 7-dehydrocholesterol and released into the bloodstream. Very few foods (eg. oily fish, mushrooms exposed to sunlight and cod liver oil) are natural sources of vitamin D. A small number of countries in the world artificially fortify a few foods with vitamin D. The metabolites of vitamin D are carried in the circulation bound to a plasma protein called vitamin D binding protein (GC) (for review see Delanghe et al. 2015, Chun 2012). Vitamin D undergoes two subsequent hydroxylations to form the active form of the vitamin, 1-alpha, 25-dihydroxyvitamin D (1,25(OH)2D). The first hydroxylation takes place in the liver followed by subsequent transport to the kidney where the second hydroxylation takes place. 1,25(OH)2D acts by binding to nuclear vitamin D receptors (Neme et al. 2017) and it has been estimated that upwards of 2000 genes are directly or indirectly regulated which are involved in calcium homeostasis, immune responses, cellular growth, differentiation and apoptosis (Hossein-nezhad et al. 2013, Hossein-nezhad & Holick 2013). Inactivation of 1,25(OH)2D occurs via C23/C24 oxidation catalysed by cytochrome CYP24A1 enzyme (Christakos et al. 2016).
References, PMID: 22528806, 23527013, 26681795, 23790560, 26522461, 28712921

Steps, following the curated links (steps without a link are placed after those that make their inputs):

1. Photolytic cleavage and thermal isomerization of 7-dehydroCHOL
The skin's exposure to UV rays from sunlight induces the photolytic cleavage of 7-dehydrocholesterol to previtamin D3. This is followed by thermal isomerization to form vitamin D3 (VD3, cholecalciferol) (Holick et al. 1977).
Equation: 7-dehydroCHOL → VD3
Compartment: endoplasmic reticulum membrane
Where:
  7-dehydroCHOL = cholesta-5,7-dien-3beta-ol
  VD3 = calciol
Follows, from another pathway: SC5D desaturates LTHSOL to 7-dehydroCHOL (in Cholesterol biosynthesis from zymosterol (modified Kandutsch-Russell pathway))
Leads to: step 2

2. VD3 translocates from ER membrane to extracellular region
Vitamin D metabolites such as VD3 are lipophilic and must be transported in the circulation bound to plasma proteins. VD3 translocates to the extracellular region where it binds GC, a vitamin D binding protein (Verboven et al. 2002).
Equation: VD3 [endoplasmic reticulum membrane] → VD3 [extracellular region]
References, PMID: 11799400
Leads to: step 3

3. VD3 binds GC
Vitamin D metabolites such as VD3 are lipophilic and must be transported in the circulation bound to plasma proteins. Vitamin D3 is transported to the liver bound to a plasma protein called vitamin D binding protein (GC aka DBP) (Verboven et al. 2002). GC is a 58 kDa circulating glycoprotein that transports vitamin D metabolites. The vast majority of vitamin D metabolites circulate bound to GC (85–90%), some bound to albumin (10–15%), with the remainder (<1%) circulating in the free form. GC has more than 1000-fold stronger binding affinity for vitamin D metabolites than albumin. Thus, the albumin-bound and free fractions of vitamin D metabolites are considered bioavailable (Denburg et al. 2016).
Equation: VD3 + GC → GC:VD3
Compartment: extracellular region
Enzyme or catalyst: GC, molecular carrier activity (active unit: GC)
Where:
  GC:VD3 = complex of VD3, GC
References, PMID: 11799400, 27250744
Leads to: step 4

4. VD3 dissociates from GC
Vitamin D3 (VD3) is transported to the liver bound to a plasma protein called vitamin D binding protein (GC aka DBP) (Verboven et al. 2002). Before uptake by the liver, VD3 must dissociate from GC.
Equation: GC:VD3 → VD3 + GC
Compartment: extracellular region
Enzyme or catalyst: GC:VD3, molecular carrier activity (active unit: GC)
References, PMID: 11799400
Leads to: step 5

5. VD3 translocates from extracellular region to ER membrane
Once vitamin D3 (VD3) is released from vitamin D binding protein (GC, DBP), it translocates from the extracellular region to the ER membrane, becoming available for hydroxylation by the microsomal enzyme CYP2R1 (Shinkyo et al. 2004).
Equation: VD3 [extracellular region] → VD3 [endoplasmic reticulum membrane]
References, PMID: 15465040
Leads to: step 6

6. CYP2R1 25-hydroxylates VD3 to 25(OH)D
To be functionally active, vitamin D3 (VD3) needs to be dihydroxylated. The first hydroxylation at position 25 is carried out by ER membrane-located vitamin D 25-hydroxylase (CYP2R1) in the liver, forming 25-hydroxyvitamin D (calcidiol, 25(OH)D) (Shinkyo et al. 2004, Cheng et al. 2003).
Equation: NADPH [cytosol] + O2 [cytosol] + H+ [cytosol] + VD3 [endoplasmic reticulum membrane] → CDL [endoplasmic reticulum membrane] + H2O [cytosol] + NADP+ [cytosol]
Enzyme or catalyst: CYP2R1 [endoplasmic reticulum membrane], vitamin D 25-hydroxylase activity
Where:
  CDL = calcidiol
References, PMID: 12867411, 15465040
Leads to: step 14, step 7

7. 25(OH)D translocates from ER membrane to extracellular region
25-hydroxyvitamin D (calcidiol, 25(OH)D) translocates to the extracellular region (Verboven et al. 2002).
Equation: CDL [endoplasmic reticulum membrane] → 25(OH)D [extracellular region]
Where:
  25(OH)D = calcidiol
References, PMID: 11799400
Leads to: step 8

8. 25(OH)D binds GC
Vitamin D binding protein (GC aka DBP), a plasma protein, carries vitamin D metabolites in the circulation. 25-hydroxyvitamin D (25(OH)D) translocates to the extracellular region where it binds with GC and is transported to the kidney (Verboven et al. 2002).
Equation: GC + 25(OH)D → DBP:CDL
Compartment: extracellular region
Enzyme or catalyst: GC, molecular carrier activity (active unit: GC)
Where:
  DBP:CDL = complex of GC, 25(OH)D
References, PMID: 11799400
Leads to: step 9

9. CUBN binds GC:25(OH)D
Cubilin (CUBN) is a membrane-associated protein colocalising with megalin (LRP2). Its function is to sequester steroid carrier complexes such as vitamin D binding protein:25-hydroxyvitamin D (GC:25(OH)D) on the cell surface before LRP2 mediates their internalisation (Nykjaer et al. 2001).
Equation: DBP:CDL [extracellular region] + CUBN [plasma membrane] → CUBN:DBP:calcidiol [plasma membrane]
Enzyme or catalyst: CUBN [plasma membrane], cargo receptor activity (active unit: CUBN)
Where:
  CUBN:DBP:calcidiol = complex of DBP:CDL, CUBN
References, PMID: 11717447
Leads to: step 10

10. LRP2-mediated uptake of extracellular CUBN:GC:25(OH)D
Megalin (LRP2, glycoprotein 330) is a member of the low density lipoprotein receptor family and is abundant in kidney proximal tubules (Kounnas et al. 1995, Hjalm et al. 1996). LRP2 complexed with LDLRAP1 (low density lipoprotein receptor adapter protein 1, aka ARH) mediates the endocytic uptake of GC:25(OH)D complexes, thereby preventing the loss of 25-hydroxyvitamin D (calcidiol, 25(OH)D) in urine (Nykjaer et al. 1999, Kaseda et al. 2011).
Equation: CUBN:DBP:calcidiol [plasma membrane] → CUBN:GC:25(OH)D [cytosol]
Enzyme or catalyst: LRP2:LDLRAP1 [plasma membrane], cargo receptor activity (active unit: LRP2)
Where:
  CUBN:GC:25(OH)D = complex of CUBN, GC:CDL
  GC:CDL = complex of CDL, GC
  LRP2:LDLRAP1 = complex of LRP2, LDLRAP1
References, PMID: 8706697, 10052453, 21595846, 7768901
Leads to: step 11

11. Endocytic translocation of CUBN:GC:25(OH)D to lysosomal lumen
The internalized CUBN:GC:25(OH)D complex enters the lysosome where it can be acted upon the protease legumain (Halfon et al. 1998, Chen et al. 2000).
Equation: CUBN:GC:25(OH)D [cytosol] → CUBN:GC:25(OH)D [lysosomal lumen]
References, PMID: 9821970, 11085925
Leads to: step 12

12. LGMN hydrolyzes GC, releasing CUBN and 25(OH)D
In the acidic environment of the lysosome, LGMN (legumain asparagine-specific endoprotease) hydrolyzes the GC (vitamin D-binding protein) component of the CUBN:GC:25(OH)D complex, releasing cubilin (CUBN) and 25(OH)D (25-hydroxyvitamin D, calcidiol) (Nykjaer et al. 1999).
Equation: CUBN:GC:25(OH)D → CDL + CUBN
Compartment: lysosomal lumen
Enzyme or catalyst: LGMN, cysteine-type endopeptidase activity (EC 3.4.22.-)
References, PMID: 10052453
Leads to: step 13

13. 25(OH)D translocates from lysosomal lumen to cytosol
Once out of the lysosome, 25-hydroxyvitamin D (calcidiol, 25(OH)D) translocates to the mitochondion where it is made available to the mitochondrial membrane-resident protein CYP27B1 for further hydroxylation. The mechanism of mitochondrial targeting is unknown but may involve some kind of intracellular vitamin D binding protein (IDBP). IDBPs are related to the hsc-70 family of heat shock proteins and may function to localise vitamin D metabolites to specific areas. No human IDBP has yet been characterised (Radons 2016).
Equation: CDL [lysosomal lumen] → CDL [cytosol]
References, PMID: 26865365
Leads to: step 14

14. CYP27B1 hydroxylates 25(OH)D to 1,25(OH)2D
The second step in vitamin D activation requires hydroxylation of 25-hydroxyvitamin D (calcidiol, 25(OH)D) to 1-alpha, 25-dihydroxyvitamin D (1,25(OH)2D). This conversion is mediated by 25-hydroxyvitamin D-1-alpha hydroxylase (CYP27B1), an outer mitochondrial membrane-resident protein (Zehnder et al. 2002, Fritsche et al. 2003, Sawada et al. 1999).
Equation: NADPH + CDL + O2 + H+ → CTL + H2O + NADP+
Compartment: cytosol
Enzyme or catalyst: CYP27B1(?-508) [mitochondrial outer membrane], calcidiol 1-monooxygenase activity (EC 1.14.15.18)
Inhibited by: Fru
Where:
  CTL = calcitriol
  Fru = D-fructose
References, PMID: 12855575, 10518789, 11856765
Leads to: step 18, step 15

15. 1,25(OH)2D translocates from cytosol to nucleoplasm
The biologically active form of vitamin D, 1-alpha, 25-dihydroxyvitamin D (1,25(OH)2D), can be transported to any target tissue where it enters the nucleoplasm to interact with vitamin D receptor (VDR) to exert its effects. The mechanism of translocation from cytosol to nucleoplasm is unknown (see review for general description - Christakos et al. 2016).
Equation: CTL [cytosol] → CTL [nucleoplasm]
References, PMID: 26681795
Leads to: step 16, step 17

16. PIAS4 SUMOylates VDR with SUMO2
E3 SUMO-protein ligase (PIAS4) SUMOylates Vitamin D3 receptor (VDR) with SUMO2 (Jena et al. 2012). SUMOylation inhibits transcriptional activation by VDR in response to vitamin D.
Equation: 2 SUMO2:UBE2I + VDR → 2 UBE2I + polySUMO2-VDR
Compartment: nucleoplasm
Enzyme or catalyst: PIAS4, SUMO transferase activity
Where:
  SUMO2:UBE2I = complex of UBE2I-G93-SUMO2, SUMO2-C93-UBE2I
  UBE2I-G93-SUMO2: with S-(glycyl)-L-cysteine (Cys-Gly) at 93
  SUMO2-C93-UBE2I: with S-(glycyl)-L-cysteine (Cys-Gly) at 93
  polySUMO2-VDR: with sumoylated lysine
References, PMID: 22564762
Follows, from another pathway: Transfer of SUMO2 from E1 to UBE2I (UBC9) (in SUMO is transferred from E1 to E2 (UBE2I, UBC9))

17. 1,25(OH)2D binds VDR
The biologically active form of vitamin D, 1-alpha, 25-dihydroxyvitamin D (1,25(OH)2D), interacts with the nuclear hormone receptor vitamin D receptor (VDR) in the nucleoplasm of any target tissue (Neme et al. 2017). VDR regulates the actions of 1,25(OH)2D and their binding recruits coactivators (Eelen et al. 2005, Kim et al. 2005, Du et al. 2017) to initiate a signaling response that regulates an estimated upwards of 2000 genes involved in calcium homeostasis, immune responses, cellular growth, differentiation and apoptosis (Hossein-nezhad et al. 2013, Hossein-nezhad & Holick 2013, Wolden-Kirk et al. 2012, Prietl et al. 2013, Hewison 2012, Christakos et al. 2016, Bandera Merchan et al. 2017).
Equation: VDR + CTL → 1,25(OH)2D:VDR
Compartment: nucleoplasm
Enzyme or catalyst: VDR, nuclear steroid receptor activity (active unit: VDR)
Where:
  1,25(OH)2D:VDR = complex of VDR, CTL
References, PMID: 15728261, 27913313, 28206978, 23857223, 15647825, 26681795, 21849106, 22877430

18. CYP24A1 hydroxylates 1,25(OH)2D, inactivating it
1-alpha, 25-dihydroxyvitamin D (1,25(OH)2D) is biologically inactivated through a series of reactions beginning with 24-hydroxylation and is most likely a mechanism of elimination. 24-Hydroxylation of vitamin D metabolites is largely regulated inversely to 1-hydroxylation, the initial step towards activation. Human cDNA encoding CYP24A1 was isolated in 1993 (Chen et al. 1993). Studies with expressed human CYP24A1 in Sf21 insect cells indicated that the enzyme could catalyze most, if not all, of the steps in the C23 and C24 oxidation pathways of 25(OH)D and 1,25(OH)2D metabolism (Beckman et al. 1996). Sakaki et al observed that the ratio of initial hydroxylation products at C24 to C23 was 4:1, indicating that the C24-oxidation pathway predominates in humans (Sakaki et al. 2000).
Equation: NADPH + O2 + CTL + H+ → CTA + H2O + NADP+
Compartment: cytosol
Enzyme or catalyst: CYP24A1 [mitochondrial inner membrane], 1-alpha,25-dihydroxyvitamin D3 24-hydroxylase activity
Activators (+): Fru
Where:
  CTA = calcitroic acid
References, PMID: 11012668, 8679605, 8506296

19. VDR agonists bind VDR
The genomic mechanism of 1,25(OH)2D action involves the direct, high-affinity binding of 1,25(OH)2D-activated VDR/RXRA to specific vitamin D response elements (VDREs) in and around target genes resulting in either activation or repression of transcription (Christakos et al. 2016). Vitamin D receptor (VDR) agonist drugs function in the same way as 1,25(OH)2D, resulting in activation of gene transcription. VDR agonist drugs bind VDR and activate transcription of genes involved in calcium and bone homeostasis and proliferation and differentiation. These drugs are used to treat secondary hyperparathyroidism (SHPT), bone diseases such as osteoporosis, psoriasis and alopecia.
Paricalcitol (trade name Zemplar) is a VDR agonist drug used for the prevention and treatment of secondary hyperparathyroidism, SHPT, causing excessive secretion of parathyroid hormone associated with chronic renal failure. It is an analog of 1,25-dihydroxyergocalciferol, the active form of vitamin D2 (ergocalciferol). However current evidence is not sufficient to demonstrate an advantage of paricalcitol over non-selective vitamin D derivatives for this indication (Cai et al. 2016, Xie et al. 2017). Doxercalciferol (trade name Hectorol) is a VDR agonist drug for secondary hyperparathyroidism and metabolic bone disease (Sprague & Ho 2002). It is a synthetic analog of ergocalciferol (vitamin D2). It suppresses parathyroid synthesis and secretion. Doxercalciferol needs a 25-hydroxylation step in the liver to become active and is independent of renal or extrarenal 1α-hydroxylase.
Eldecalcitol (trade name Edirol) is a VDR agonist drug used in Japan for the treatment of osteoporosis. Studies suggest Eldecalcitol reduces calcium reabsorption into the body from bones, therefore increasing bone mineral density, and increases calcium absorption in intestines (Matsumoto 2012, Noguchi et al. 2013). Calcipotriol (trade names Dovonex, Daivonex and Psorcutan) is a synthetic derivative of the active form of vitamin D, calcitriol. It is used in the long-term treatment of chronic plaque psoriasis (Salmhofer et al. 2000, Ito et al. 2016) and alopecia areata (Kim et al. 2012). Falecalcitriol (Ito et al. 2009) and maxacalcitol (Akizawa et al. 2015) are used to treat SHPT in Japan (Honda et al. 2014, Mizobuchi et al. 2017).
Equation: VDR agonists + VDR → VDR:VDR agonists
Compartment: nucleoplasm
Where:
  VDR agonists = any of calcipotriol, doxercalciferol, eldecalcitol, falecalcitriol, maxacalcitol, paricalcitol
  calcipotriol = calcipotriol [Guide to Pharmacology:2778]
  doxercalciferol = doxercalciferol [Guide to Pharmacology:2790]
  eldecalcitol = elocalcitol [Guide to Pharmacology:2785]
  falecalcitriol = falecalcitriol [Guide to Pharmacology:2781]
  maxacalcitol = maxacalcitol [Guide to Pharmacology:2784]
  paricalcitol = paricalcitol [Guide to Pharmacology:2791]
  VDR:VDR agonists = complex of VDR agonists, VDR
References, PMID: 19473635, 11234559, 24101867, 24569127, 22918710, 26434738, 28005175, 26748501, 12227689, 22879719, 28841848, 26681795, 25363733

Members (12): CUBN, CYP24A1, CYP27B1, CYP2R1, GC, LDLRAP1, LGMN, LRP2, PIAS4, SUMO2, UBE2I, VDR